Relations of Homo sapiens ARSA in KEGG, through Pathway Commons
Pathway Commons derived these pairs by rule from the database's reactions. Any PMIDs belong to those reactions, and may not test the pair.

ARSA catalyses a step that precedes the step catalysed by PAPSS2 [PMID 9668121]; STS [PMID 1606923, 2562955, 2969800, 10049998, 11886493].